Pathway figure: Molecular mechanisms of ethanol-associated OESCC
Paper: Molecular Mechanisms of Ethanol-associated Oro-esophageal Squamous Cell Carcinoma. Yao Liu, et al. Cancer Lett. ;361(2):164-173. PMC4765374, Figure 1
Text mining of the figure suggests these Homo sapiens genes: NDUFA13, CYP2E1, CD14, ALDH2, TLR4, SHH

Caption: Molecular mechanisms of ethanol-associated OESCC. After ingestion, ethanol is quickly absorbed through the stomach and duodenum into blood stream, and metabolized mainly in the liver. Ethanol is oxidized into acetaldehyde by ADH, CYP2E1 and catalase, and then into acetate by ALDH. Systemic metabolism of ethanol causes reduction of retinoid, zinc and methyl group and accumulation of iron. Through the blood stream, ethanol is circulated to the oro-esophageal epithelium and salivary glands. In the saliva, ethanol is oxidized by microbes to acetaldehyde. When ethanol and acetaldehyde contact oro-esophageal epithelial cells, ethanol perturbs the lipid bilayer of cell membrane and interferes the function of intrinsic membrane proteins, such as TLR4, Notch, Shh and Wnt pathway receptors, and thus activates or inhibits downstream signaling. Inside the epithelial cells, ethanol metabolism causes oxidative damages to DNA, proteins and lipids, and modulates fatty acid metabolism as well. These systemic and local effects of ethanol and acetaldehyde stimulate cell proliferation, inflammation and angiogenesis, and suppress squamous cell differentiation, and therefore promote OESCC.
